PI3K/AKT Signaling in Cancer (SBML model, repository LucaSforza/sbml2sim) (part 1 of 2)

Organism: Homo sapiens
Publication: PMID 17604717, PMID 19644473, PMID 21430697, PMID 18079394, PMID 16339315, PMID 17626883, PMID 18317450, PMID 20713702, PMID 19962665, PMID 21478295, PMID 9326929, PMID 10555148, PMID 10866302, PMID 9467011, PMID 18954143, PMID 17611497, PMID 19487573, PMID 20009532
Annotated as: Reactome R-HSA-2219528

Class IA PI3K is a heterodimer of a p85 regulatory subunit (encoded by PIK3R1, PIK3R2 or PIK3R3) and a p110 catalytic subunit (encoded by PIK3CA, PIK3CB or PIK3CD). In the absence of activating signals, the regulatory subunit stabilizes the catalytic subunit while inhibiting its activity. The complex becomes activated when extracellular signals stimulate the phosphorylation of the cytoplasmic domains of transmembrane receptors or receptor-associated proteins. The p85 regulatory subunit binds phosphorylated motifs of activator proteins, which induces a conformational change that relieves p85-mediated inhibition of the p110 catalytic subunit and enables PI3K to phosphorylate PIP2 to form PIP3. The phosphoinositide kinase activity of PI3K is opposed by the phosphoinositide phosphatase activity of PTEN. PIP3 acts as a messenger that recruits PDPK1 (PDK1) and AKT (AKT1, AKT2 or AKT3) to the plasma membrane. PDPK1 also possesses a low affinity for PIP2, so small amounts of PDPK1 are always present at the membrane. Binding of AKT to PIP3 induces a conformational change that enables TORC2 complex to phosphorylate AKT at a conserved serine residue (S473 in AKT1). Phosphorylation at the serine residue enables AKT to bind to PDPK1 and exposes a conserved threonine residue (T308) that is phosphorylated by PDPK1. AKT phosphorylated at both serine and threonine residues dissociates from the plasma membrane and acts as a serine/threonine kinase that phosphorylates a number of cytosolic and nuclear targets involved in regulation of cell metabolism, survival and gene expression. For a recent review, please refer to Manning and Cantley, 2007. Signaling by PI3K/AKT is frequently constitutively activated in cancer. This activation can be via gain-of-function mutations in PI3KCA (encoding catalytic subunit p110alpha), PIK3R1 (encoding regulatory subunit p85alpha) and AKT1. The PI3K/AKT pathway can also be constitutively activated by loss-of-function mutations in tumor suppressor genes such as PTEN. Gain-of-function mutations activate PI3K signaling by diverse mechanisms. Mutations affecting the helical domain of PIK3CA and mutations affecting nSH2 and iSH2 domains of PIK3R1 impair inhibitory interactions between these two subunits while preserving their association. Mutations in the catalytic domain of PIK3CA enable the kinase to achieve an active conformation. PI3K complexes with gain-of-function mutations therefore produce PIP3 and activate downstream AKT in the absence of growth factors (Huang et al. 2007, Zhao et al. 2005, Miled et al. 2007, Horn et al. 2008, Sun et al. 2010, Jaiswal et al. 2009, Zhao and Vogt 2010, Urick et al. 2011). While AKT1 gene copy number, expression level and phosphorylation are often increased in cancer, only one low frequency point mutation has been repeatedly reported in cancer and functionally studied. This mutation represents a substitution of a glutamic acid residue with lysine at position 17 of AKT1, and acts by enabling AKT1 to bind PIP2. PIP2-bound AKT1 is phosphorylated by TORC2 complex and by PDPK1 that is always present at the plasma membrane, due to low affinity for PIP2. Therefore, E17K substitution abrogates the need for PI3K in AKT1 activation (Carpten et al. 2007, Landgraf et al. 2008). Loss-of-function mutations affecting the phosphatase domain of PTEN are frequently found in sporadic cancers (Kong et al. 1997, Lee et al. 1999, Han et al. 2000), as well as in PTEN hamartoma tumor syndromes (PHTS) (Marsh et al. 1998). PTEN can also be inactivated by gene deletion or epigenetic silencing, or indirectly by overexpression of microRNAs that target PTEN mRNA (Huse et al. 2009). Cells with deficient PTEN function have increased levels of PIP3, and therefore increased AKT activity. For a recent review, please refer to Hollander et al. 2011. Because of their clear involvement in human cancers, PI3K and AKT are targets of considerable interest in the development of small molecule inhibitors. Although none of the currently available inhibitors display preference for mutant variants of PIK3CA or AKT, several inhibitors targeting the wild-type kinases are undergoing clinical trials. These include dual PI3K/mTOR inhibitors, class I PI3K inhibitors, pan-PI3K inhibitors, and pan-AKT inhibitors. While none have yet been approved for clinical use, these agents show promise for future therapeutics. In addition, isoform-specific PI3K and AKT inhibitors are currently being developed, and may provide more specific treatments along with reduced side-effects. For a recent review, please refer to Liu et al. 2009.

Compartments: cytosol GO:0005829; nucleoplasm GO:0005654; plasma membrane GO:0005886

Species
- p-T308,S473-AKT1 E17K [cytosol] [cytosol]: symbol species_2243935; UniProt P31749 AKT1; Reactome R-HSA-2243935. Derived from a Reactome EntityWithAccessionedSequence. This is a protein
- FOXO1,FOXO3,FOXO4,(FOXO6) [nucleoplasm] [nucleoplasm]: symbol species_199272; Reactome R-HSA-199272; UniProt P98177 FOXO4; UniProt A8MYZ6 FOXO6; UniProt Q12778 FOXO1; UniProt O43524 FOXO3; Reactome R-MMU-199272; Reactome R-RNO-199272; Reactome R-CFA-199272. Derived from a Reactome CandidateSet. A list of entities, one or more of which might perform the given function
- p-S99-BAD [cytosol] [cytosol]: symbol species_198335; UniProt Q92934 BAD; Reactome R-HSA-198335; Reactome R-MMU-198335; Reactome R-RNO-198335; Reactome R-CFA-198335; Reactome R-BTA-198335; Reactome R-SSC-198335; Reactome R-DRE-198335. Derived from a Reactome EntityWithAccessionedSequence. This is a protein
- p-T23-CHUK [cytosol] [cytosol]: symbol species_198615; UniProt O15111 CHUK; Reactome R-HSA-198615; Reactome R-MMU-198615; Reactome R-RNO-198615; Reactome R-CFA-198615; Reactome R-BTA-198615; Reactome R-SSC-198615; Reactome R-DRE-198615. Derived from a Reactome EntityWithAccessionedSequence. This is a protein
- AKT inhibitors [cytosol] [cytosol]: symbol species_2399923; Reactome R-ALL-2399923. Derived from a Reactome DefinedSet. This is a list of alternative entities, any of which can perform the given function
- p-T308,S473-AKT1 E17K [nucleoplasm] [nucleoplasm]: symbol species_2399994; UniProt P31749 AKT1; Reactome R-HSA-2399994. Derived from a Reactome EntityWithAccessionedSequence. This is a protein
- PI3K mutants [plasma membrane] [plasma membrane]: symbol species_2394006; Reactome R-HSA-2394006; UniProt P42336 PIK3CA; UniProt P27986 PIK3R1. Derived from a Reactome DefinedSet. This is a list of alternative entities, any of which can perform the given function
- p-T-CDKN1A/B [cytosol] [cytosol]: symbol species_198605; Reactome R-HSA-198605; UniProt P38936 CDKN1A; UniProt P46527 CDKN1B; Reactome R-MMU-198605; Reactome R-RNO-198605; Reactome R-CFA-198605; Reactome R-BTA-198605; Reactome R-SSC-198605. Derived from a Reactome DefinedSet. This is a list of alternative entities, any of which can perform the given function
- ADP [cytosol] [cytosol]: symbol species_29370; CHEBI:456216; Reactome R-ALL-29370. Derived from a Reactome SimpleEntity. This is a small compound
- AKT1 E17K [cytosol] [cytosol]: symbol species_2219526; UniProt P31749 AKT1; Reactome R-HSA-2219526. Derived from a Reactome EntityWithAccessionedSequence. This is a protein
- PI(4,5)P2 [plasma membrane] [plasma membrane]: symbol species_179856; CHEBI:58456; Reactome R-ALL-179856. Derived from a Reactome SimpleEntity. This is a small compound
- PI3K/mutant PI3K inhibitors [cytosol] [cytosol]: symbol species_2399811; Reactome R-ALL-2399811. Derived from a Reactome CandidateSet. A list of entities, one or more of which might perform the given function PI3K inhibitors bind the catalytic subunit of PIK3CA, blocking its phosphoinositide kinase activity.
- p-S196-CASP9(1-416) [cytosol] [cytosol]: symbol species_198636; UniProt P55211 CASP9; Reactome R-HSA-198636; Reactome R-MMU-198636; Reactome R-RNO-198636; Reactome R-CFA-198636; Reactome R-BTA-198636; Reactome R-SSC-198636; Reactome R-DRE-198636. Derived from a Reactome EntityWithAccessionedSequence. This is a protein any remaining instances associated here should be reassociated with the complex Cleaved Caspase-9
- CDKN1A,CDKN1B [cytosol] [cytosol]: symbol species_182504; Reactome R-HSA-182504; UniProt P38936 CDKN1A; UniProt P46527 CDKN1B; Reactome R-MMU-182504; Reactome R-RNO-182504; Reactome R-CFA-182504; Reactome R-BTA-182504; Reactome R-SSC-182504. Derived from a Reactome DefinedSet. This is a list of alternative entities, any of which can perform the given function
- MDM2 [cytosol] [cytosol]: symbol species_198644; UniProt Q00987 MDM2; Reactome R-HSA-198644; Reactome R-MMU-198644; Reactome R-RNO-198644; Reactome R-CFA-198644; Reactome R-BTA-198644; Reactome R-SSC-198644; Reactome R-DRE-198644. Derived from a Reactome EntityWithAccessionedSequence. This is a protein
- PTEN Mutants [cytosol] [cytosol]: symbol species_2317393; Reactome R-HSA-2317393; UniProt P60484 PTEN. Derived from a Reactome DefinedSet. This is a list of alternative entities, any of which can perform the given function
- p-T24,S256,S319-FOXO1,p-T32,S253,S315-FOXO3,p-T32,S197,S262-FOXO4,(p-T26,S184-FOXO6) [nucleoplasm] [nucleoplasm]: symbol species_9614997; Reactome R-HSA-9614997; UniProt P98177 FOXO4; UniProt A8MYZ6 FOXO6; UniProt Q12778 FOXO1; UniProt O43524 FOXO3; Reactome R-MMU-9614997; Reactome R-RNO-9614997; Reactome R-CFA-9614997. Derived from a Reactome CandidateSet. A list of entities, one or more of which might perform the given function
- p-S939,T1462-TSC2 [cytosol] [cytosol]: symbol species_199484; UniProt P49815 TSC2; Reactome R-HSA-199484; Reactome R-MMU-199484; Reactome R-RNO-199484; Reactome R-CFA-199484; Reactome R-BTA-199484; Reactome R-SSC-199484; Reactome R-XTR-199484. Derived from a Reactome EntityWithAccessionedSequence. This is a protein
- ADP [nucleoplasm] [nucleoplasm]: symbol species_113582; CHEBI:456216; Reactome R-ALL-113582. Derived from a Reactome SimpleEntity. This is a small compound
- PI3K mutants,Activator:PI3K [plasma membrane] [plasma membrane]: symbol species_2400011; Reactome R-HSA-2400011; UniProt P35070 BTC; UniProt P14210 HGF; UniProt P00533 EGFR; UniProt Q9Y6W8 ICOS; UniProt P36888 FLT3; UniProt P15153 RAC2; UniProt P48736 PIK3CG. Derived from a Reactome CandidateSet. A list of entities, one or more of which might perform the given function
- PI3K Inhibitors:PI3K [cytosol] [cytosol]: symbol species_2400008; Reactome R-HSA-2400008; UniProt P35070 BTC; UniProt P14210 HGF; UniProt P00533 EGFR; UniProt Q9Y6W8 ICOS; UniProt P36888 FLT3; UniProt P15153 RAC2; UniProt P48736 PIK3CG. Derived from a Reactome Complex. Here is Reactomes nested structure for this complex: (8xP35070, 8xP14210, 4xP00533, Q9Y6W8, 2xP36888, P15153, 2xP48736, 2xQ92731, 4xQ15303, P42081, 16xQ9UEF7, 2xQ8WYR1, 22xO60258, 7963, 2xP03372, 4xQ15303, 4xO95750, 22xQ9NP95, 14xP62993, 7941, 2xP04085, 4xP22607, 22xP55075, 2xP21583, 2xP33681, 4xP11362, 7878, 12xP11487, 4xO00329, 14xP10767, 8xO14511, 43xP27986, P84095, 4xP22455, 8xP11362, P12931, 3x37565, P35568, 2xP06239, 18xP08620, 6004, 6xP04626, 3xP16234, 4xQ16620, 5682, 8xO14944, P15498, 5xP01127, 2xP01135, 2xP15514, 7xQ8WU20, 2x50114, 7951, 2xQ5UE93, 13xQ
- p-S166,S188-MDM2 [cytosol] [cytosol]: symbol species_198638; UniProt Q00987 MDM2; Reactome R-HSA-198638; Reactome R-MMU-198638; Reactome R-RNO-198638; Reactome R-CFA-198638; Reactome R-BTA-198638; Reactome R-SSC-198638; Reactome R-DRE-198638. Derived from a Reactome EntityWithAccessionedSequence. This is a protein
- AKT1 E17K mutant:PIP2 [plasma membrane] [plasma membrane]: symbol species_2219527; Reactome R-HSA-2219527; UniProt P31749 AKT1; CHEBI:58456. Derived from a Reactome Complex. Here is Reactomes nested structure for this complex: (P31749, 58456). Reactome uses a nested structure for complexes, which cannot be fully represented in SBML Level 3 Version 1 core
- GSK3 [cytosol] [cytosol]: symbol species_198358; Reactome R-HSA-198358; UniProt P49841 GSK3B; UniProt P49840 GSK3A. Derived from a Reactome DefinedSet. This is a list of alternative entities, any of which can perform the given function
- PDPK1:p-S473-AKT1 E17K mutant:PIP2 [plasma membrane] [plasma membrane]: symbol species_2243941; Reactome R-HSA-2243941; UniProt P31749 AKT1; UniProt O15530 PDPK1; CHEBI:58456. Derived from a Reactome Complex. Here is Reactomes nested structure for this complex: (P31749, O15530, 2x58456). Reactome uses a nested structure for complexes, which cannot be fully represented in SBML Level 3 Version 1 core
- p-S473-AKT1 E17K mutant:PIP2 [plasma membrane] [plasma membrane]: symbol species_2243943; Reactome R-HSA-2243943; UniProt P31749 AKT1; CHEBI:58456. Derived from a Reactome Complex. Here is Reactomes nested structure for this complex: (P31749, 58456). Reactome uses a nested structure for complexes, which cannot be fully represented in SBML Level 3 Version 1 core
- CASP9(1-416) [cytosol] [cytosol]: symbol species_57033; UniProt P55211 CASP9; Reactome R-HSA-57033; Reactome R-MMU-57033; Reactome R-RNO-57033; Reactome R-CFA-57033; Reactome R-BTA-57033; Reactome R-SSC-57033; Reactome R-DRE-57033. Derived from a Reactome EntityWithAccessionedSequence. This is a protein
- TORC2 complex [cytosol] [cytosol]: symbol species_198626; Reactome R-HSA-198626; UniProt Q9BVC4 MLST8; UniProt P85299 PRR5; UniProt Q6R327 RICTOR; UniProt Q9BPZ7 MAPKAP1; UniProt P42345 MTOR; Reactome R-MMU-198626; Reactome R-RNO-198626. Derived from a Reactome Complex. Here is Reactomes nested structure for this complex: (Q9BVC4, P85299, Q6R327, Q9BPZ7, P42345). Reactome uses a nested structure for complexes, which cannot be fully represented in SBML Level 3 Version 1 core
- NR4A1 [nucleoplasm] [nucleoplasm]: symbol species_199831; UniProt P22736 NR4A1; Reactome R-HSA-199831; Reactome R-MMU-199831; Reactome R-RNO-199831; Reactome R-CFA-199831; Reactome R-BTA-199831; Reactome R-SSC-199831; Reactome R-DRE-199831. Derived from a Reactome EntityWithAccessionedSequence. This is a protein
- AKT/AKT1 E17K mutant [cytosol] [cytosol]: symbol species_2400013; Reactome R-HSA-2400013; UniProt P31751 AKT2; UniProt P31749 AKT1; UniProt Q9Y243 AKT3. Derived from a Reactome CandidateSet. A list of entities, one or more of which might perform the given function
- p-S183,T246-AKT1S1 [cytosol] [cytosol]: symbol species_200163; UniProt Q96B36 AKT1S1; Reactome R-HSA-200163; Reactome R-MMU-200163; Reactome R-RNO-200163; Reactome R-CFA-200163; Reactome R-BTA-200163; Reactome R-SSC-200163; Reactome R-DRE-200163. Derived from a Reactome EntityWithAccessionedSequence. This is a protein
- p-S133-CREB1 [nucleoplasm] [nucleoplasm]: symbol species_111910; UniProt P16220 CREB1; Reactome R-HSA-111910; Reactome R-MMU-111910; Reactome R-RNO-379806; Reactome R-CFA-111910; Reactome R-BTA-111910; Reactome R-SSC-111910; Reactome R-DRE-111910. Derived from a Reactome EntityWithAccessionedSequence. This is a protein
- p-S15,S356-RPS6KB2 [nucleoplasm] [nucleoplasm]: symbol species_199844; UniProt Q9UBS0 RPS6KB2; Reactome R-HSA-199844; Reactome R-MMU-199844; Reactome R-RNO-199844; Reactome R-CFA-199844; Reactome R-BTA-199844; Reactome R-SSC-199844; Reactome R-GGA-199844. Derived from a Reactome EntityWithAccessionedSequence. This is a protein
- BAD [cytosol] [cytosol]: symbol species_50662; UniProt Q92934 BAD; Reactome R-HSA-50662; Reactome R-MMU-50662; Reactome R-RNO-50662; Reactome R-CFA-50662; Reactome R-BTA-50662; Reactome R-SSC-50662; Reactome R-DRE-50662. Derived from a Reactome EntityWithAccessionedSequence. This is a protein
- TSC2 [cytosol] [cytosol]: symbol species_2980548; UniProt P49815 TSC2; Reactome R-HSA-2980548; Reactome R-MMU-2980548; Reactome R-RNO-2980548; Reactome R-CFA-2980548; Reactome R-BTA-2980548; Reactome R-SSC-2980548; Reactome R-XTR-2980548. Derived from a Reactome EntityWithAccessionedSequence. This is a protein
- PI(3,4,5)P3 [plasma membrane] [plasma membrane]: symbol species_179838; CHEBI:57836; Reactome R-ALL-179838. Derived from a Reactome SimpleEntity. This is a small compound
- ATP [nucleoplasm] [nucleoplasm]: symbol species_29358; CHEBI:30616; Reactome R-ALL-29358. Derived from a Reactome SimpleEntity. This is a small compound
- PDPK1:PIP2 [plasma membrane] [plasma membrane]: symbol species_2219520; Reactome R-HSA-2219520; UniProt O15530 PDPK1; CHEBI:58456; Reactome R-MMU-2219520; Reactome R-RNO-2219520; Reactome R-CFA-2219520; Reactome R-BTA-2219520; Reactome R-SSC-2219520. Derived from a Reactome Complex. Here is Reactomes nested structure for this complex: (O15530, 58456). Reactome uses a nested structure for complexes, which cannot be fully represented in SBML Level 3 Version 1 core
- CREB1 [nucleoplasm] [nucleoplasm]: symbol species_52777; UniProt P16220 CREB1; Reactome R-HSA-52777; Reactome R-MMU-9021874; Reactome R-RNO-379798; Reactome R-CFA-52777; Reactome R-BTA-52777; Reactome R-SSC-52777; Reactome R-DRE-52777. Derived from a Reactome EntityWithAccessionedSequence. This is a protein
- CHUK [cytosol] [cytosol]: symbol species_168104; UniProt O15111 CHUK; Reactome R-HSA-168104; Reactome R-MMU-168104; Reactome R-RNO-168104; Reactome R-CFA-168104; Reactome R-BTA-168104; Reactome R-SSC-168104; Reactome R-DRE-168104. Derived from a Reactome EntityWithAccessionedSequence. This is a protein
- ATP [cytosol] [cytosol]: symbol species_113592; CHEBI:30616; Reactome R-ALL-113592. Derived from a Reactome SimpleEntity. This is a small compound
- AKT inhibitors:AKT [cytosol] [cytosol]: symbol species_2400006; Reactome R-HSA-2400006; UniProt P31751 AKT2; UniProt P31749 AKT1; UniProt Q9Y243 AKT3. Derived from a Reactome Complex. Here is Reactomes nested structure for this complex: (P31751, 5920, 2xP31749, Q9Y243, 7424, 7945). Reactome uses a nested structure for complexes, which cannot be fully represented in SBML Level 3 Version 1 core
- H2O [cytosol] [cytosol]: symbol species_29356; CHEBI:15377; Reactome R-ALL-29356. Derived from a Reactome SimpleEntity. This is a small compound
- AKT1S1 [cytosol] [cytosol]: symbol species_200155; UniProt Q96B36 AKT1S1; Reactome R-HSA-200155; Reactome R-MMU-200155; Reactome R-RNO-200155; Reactome R-CFA-200155; Reactome R-BTA-200155; Reactome R-SSC-200155; Reactome R-DRE-200155. Derived from a Reactome EntityWithAccessionedSequence. This is a protein
- RPS6KB2 [nucleoplasm] [nucleoplasm]: symbol species_199877; UniProt Q9UBS0 RPS6KB2; Reactome R-HSA-199877; Reactome R-MMU-199877; Reactome R-RNO-199877; Reactome R-CFA-199877; Reactome R-BTA-199877; Reactome R-SSC-199877; Reactome R-GGA-199877. Derived from a Reactome EntityWithAccessionedSequence. This is a protein
- p-S9/21-GSK3 [cytosol] [cytosol]: symbol species_198373; Reactome R-HSA-198373; UniProt P49841 GSK3B; UniProt P49840 GSK3A. Derived from a Reactome DefinedSet. This is a list of alternative entities, any of which can perform the given function
- p-S351-NR4A1 [nucleoplasm] [nucleoplasm]: symbol species_199846; UniProt P22736 NR4A1; Reactome R-HSA-199846; Reactome R-MMU-199846; Reactome R-RNO-199846; Reactome R-CFA-199846; Reactome R-BTA-199846; Reactome R-SSC-199846; Reactome R-DRE-199846. Derived from a Reactome EntityWithAccessionedSequence. This is a protein